Pathway figure: Wnt inhibitors currently in clinical trials
Paper: The role of the Wnt signaling pathway in cancer stem cells: prospects for drug development. Yong-Mi Kim, et al. Res Rep Biochem. 2014;4:1-12. PMC4640466, F3
Possible Homo sapiens genes, matched automatically to the figure's text: LRP5, LRP6, APC, GSK3B, CTNNB1
Possible Mus musculus genes, matched automatically to the figure's text: Lrp5, Lrp6, Apc, Gsk3b, Ctnnb1

Caption: Schematic of Wnt inhibitors currently in clinical trials.Notes: LGK974 is a porcupine inhibitor that inhibits Wnt posttranslational acylation. OMP-18R5 is a fully humanized monoclonal antibody that binds to multiple frizzled (Fzd) receptors. OMP-54F28, is an Fc fusion protein with Fzd8, which binds all Wnt ligands. PRI-724 binds specifically to the coactivator CBP blocking its interaction with β-catenin. Arrows indicate activation/induction, blunt ended lines indicate inhibition/blockade.Abbreviations: Dsh, dishevelled; CK1α, casein kinase 1α; GSK3β, glycogen synthase kinase 3β; APC, adenomatous polyposis coli; TCF/LEF, T-cell factor/lymphoid enhancer factor; CBP, cyclic AMP response element-binding protein.
